Organism: Sus scrofa
Specific function: Involved in clearance and endocytosis of hemoglobin/haptoglobin complexes by macrophages and may thereby protect tissues from free hemoglobin-mediated oxidative damage. May play a role in the uptake and recycling of iron, via endocytosis of hemoglobin/haptoglobin and subsequent breakdown of heme. Binds hemoglobin/haptoglobin complexes in a calcium-dependent and pH-dependent manner. Induces a cascade of intracellular signals that involves tyrosine kinase-dependent calcium mobilization, inositol triphosphate production and secretion of IL6 and CSF1 (By similarity). May play a role in the process of infection of porcine monocytes/macrophages by African swine fever virus (ASFV). In case of porcine reproductive and respiratory syndrome virus (PRRSV), serves mediates virion attachment and plays a role in viral entry.After shedding, the soluble form (sCD163) may play an anti-inflammatory role.
Domains: SRCR; (PF00530)

Gene Ontology
Biological process: acute-phase response
Cellular component: extracellular region; external side of plasma membrane; integral to membrane
Molecular function: viral receptor activity; scavenger receptor activity

References
PMID 14648288, PMID 15481141, PMID 19939927

Protein: Scavenger receptor cysteine-rich type 1 protein M130 (gene CD163, UniProt Q2VL90, HMDBP13670)